D-ornithine/D-lysine decarboxylase
Rhea reaction RHEA:59052

Enzyme classification: EC 4.1.1.116, D-ornithine/D-lysine decarboxylase
Equation: D-lysine + H(+) = cadaverine + CO2
Participants:
- D-lysine [D-lysinium(1+)]: CHEBI:32557; formula C6H15N2O2, charge 1; SMILES [NH3+]CCCC[C@@H]([NH3+])C(=O)[O-]
- H(+) [hydron]: CHEBI:15378; formula H, charge 1; SMILES [H+]
- cadaverine [cadaverine(2+)]: CHEBI:58384; formula C5H16N2, charge 2; SMILES [NH3+]CCCCC[NH3+]
- CO2 [carbon dioxide]: CHEBI:16526; formula CO2, charge 0; SMILES O=C=O
Reaction SMILES (left to right): [NH3+]CCCC[C@@H]([NH3+])C(=O)[O-].[H+]>>[NH3+]CCCCC[NH3+].O=C=O
Status: approved, chemically balanced.
Cross-references: MetaCyc RXN-20176

Enzymes curated in Swiss-Prot (1 proteins, 1 organisms):
- Salmonella typhimurium (strain LT2 / SGSC1412 / ATCC 700720): dokD, D-ornithine/D-lysine decarboxylase (Q8ZNC4; experimental; PMID:29024617, PMID:30699288)

Literature: PMID:29024617
